A KEGG ortholog group

The ortholog described above: formate hydrogenlyase subunit 3
KEGG ortholog K15828
Symbol: hycC

Genes in model organisms:
- Escherichia coli K-12 MG1655: hycC
